PAOs oxidise polyamines to amines

Organism: Homo sapiens
Source: Reactome R-HSA-141334; GO: xenobiotic metabolic process (GO:0006805)

Polyamine oxidases (PAOs), like MAOs, are also FAD-dependant and form aldehydes and hydrogen peroxide. PAOs are approximately 60KDa in size, are monomers and are located in peroxisomes. They act on endogenous polyamines as well as some xenobiotics. The polyamines of the spermine and spermidine families are important physiologically as they mediate cell function and growth and also play a role in programmed cell death. The balance between biosynthesis, degradation and uptake of these polyamines is strictly controlled in cells and the PAO system is one of a set of enzymes that maintains this regulation (Tabor & Tabor 1984, Benedetti 2001).
Evidence (PubMed): 11468017, 6206782

Part of: Amine Oxidase reactions

Steps (the source gives no order):

(1) PAOX:FAD oxidises NASPN to SPM
Inputs: NASPN + H2O + O2
Outputs: 3AAPNAL + SPM + H2O2
Takes place in: peroxisomal matrix
Catalyst: PAOX:FAD, N(1)-acetylpolyamine oxidase activity (EC 1.5.3.13)
Acetylated spermine (NASPN) is oxidised by the flavoenzyme polyamine oxidase (PAOX, woth FAD as cofactor) to produce spermidine (SPM). PAOX is involved in the back-conversion of polyamines and thus the regulation of their intracellular concentrations (Vujcic et al. 2003).
Where:
  NASPN = N(1)-acetylsperminium(3+)
  3AAPNAL = 3-acetamidopropanal
  SPM = spermidine(3+)
  PAOX:FAD = complex of PAOX, FAD(3-)
Evidence (PubMed): 12477380
Follows, from another pathway: N-acetylated spermine (cytosol)=>N-acetylated spermine (peroxisomal) (in Interconversion of polyamines)

(2) PAO:FAD oxidises NASPM to PTCN
Inputs: NASPM + H2O + O2
Outputs: 3AAPNAL + H2O2 + PTCN
Takes place in: peroxisomal matrix
Catalyst: PAOX:FAD, N(1)-acetylpolyamine oxidase activity (EC 1.5.3.13)
Acetylated spermidine (NASPM) is oxidised by the flavoenzyme polyamine oxidase (PAOX, with FAD as cofactor) to produce putrescine (PTCN). PAOX is involved in the back-conversion of polyamines and thus the regulation of their intracellular concentrations (Vujcic et al. 2003).
Where:
  NASPM = N(1)-acetylspermidinium(2+)
  PTCN = 1,4-butanediammonium
Evidence (PubMed): 12477380
Follows, from another pathway: N-acetylated spermidine (cytosol)=>N-acetylated spermidine (peroxisomal) (in Interconversion of polyamines)

(3) SMOX-3 oxidises SPN to SPM
Inputs: SPN + H2O + O2
Outputs: SPM + H2O2 + 3APAL
Takes place in: peroxisomal matrix
Catalyst: SMOX-3 [cytosol], spermine oxidase activity (EC 1.5.3.16)
Spermine oxidase (SMOX, PAOh1, SMO) is a polyamine oxidase flavoenzyme that catalyses the oxidation of spermine (SPN) to spermidine (SPM). It plays an important role in the regulation of endogenous polyamine intracellular concentration. Five different isozymes are produced by alternative splicing with isozyme 3 being the major isoform and possessing the highest affinity for spermine. It is highly inducible by specific antitumor polyamine analogues (Wang et al. 2001).
Where:
  SPN = spermine(4+)
  3APAL = 3-ammoniopropanal
Evidence (PubMed): 12727196, 11454677, 12141946

Participating genes (2): PAOX, SMOX